Pld1 (phospholipase D1)
Rattus norvegicus, PhosphoSitePlus regulatory sites

Protein type: EC 3.1.4.4; Lipid Metabolism - ether lipid; Lipid Metabolism - glycerophospholipid; Motility/polarity/chemotaxis; Phospholipase
UniProt: P70496

Modified sites with a known effect (3):
- S2 phosphorylation: ______MsLRSEARV | function: enzymatic activity, induced | PMID 10441128; 10788479
- T147 phosphorylation: PIPTKRHtFRRQNVK | domain PX | function: enzymatic activity, induced | PMID 10441128; 10788479
- S561 phosphorylation: SRKFSKFsLYRQLHR | function: enzymatic activity, induced | PMID 10441128; 10788479
